Putative Transporters in Escherichia coli str. K-12 substr. MG1655
Subsystem of iJR904, a genome-scale metabolic model of Escherichia coli str. K-12 substr. MG1655. It holds 20 reactions and 20 genes.

reaction | equation | compartment | EC | gene rule | PMID
L alanine reversible transport via proton symport | L-Alanine [extracellular space] + H+ [extracellular space] <=> L-Alanine [cytosol] + H+ [cytosol] | several | - | yaaJ [b0007] or cycA [b4208] | -
Allantoin transport in via proton symport | Allantoin [extracellular space] + H+ [extracellular space] <=> Allantoin [cytosol] + H+ [cytosol] | several | - | allW [b0511] | -
Acetoacetate transport via proton symport | Acetoacetate [extracellular space] + H+ [extracellular space] <=> Acetoacetate [cytosol] + H+ [cytosol] | several | - | atoE [b2223] | -
Arginine/ornithine antiporter | L-Arginine [extracellular space] + Ornithine [cytosol] <=> L-Arginine [cytosol] + Ornithine [extracellular space] | several | - | ydgI [b1605] | -
Choline transport via ABC system | ATP [cytosol] + Choline [extracellular space] + H2O [cytosol] => ADP [cytosol] + Choline [cytosol] + H+ [cytosol] + Phosphate [cytosol] | several | - | yehW [b2128] and yehY [b2130] and osmF [b2131] and yehX [b2129] | -
Cyanate transport via proton symport | Cyanate [extracellular space] + H+ [extracellular space] => Cyanate [cytosol] + H+ [cytosol] | several | - | cynX [b0341] | -
Butyrate transport via proton symport, reversible | Butyrate (n-C4:0) [extracellular space] + H+ [extracellular space] <=> Butyrate (n-C4:0) [cytosol] + H+ [cytosol] | several | - | atoE [b2223] | -
D-galactarte transport via proton symport, reversible | D-Galactarate [extracellular space] + H+ [extracellular space] <=> D-Galactarate [cytosol] + H+ [cytosol] | several | - | garP [b3127] | -
D-glucarate transport via proton symport, reversible | D-Glucarate [extracellular space] + H+ [extracellular space] <=> D-Glucarate [cytosol] + H+ [cytosol] | several | - | garP [b3127] or gudP [b2789] | -
4-aminobutyrate/glutamate antiport | 4-Aminobutanoate [cytosol] + L-Glutamate [extracellular space] <=> 4-Aminobutanoate [extracellular space] + L-Glutamate [cytosol] | several | - | gadC [b1492] | -
Guanine reversible transport via proton symport | Guanine [extracellular space] + H+ [extracellular space] => Guanine [cytosol] + H+ [cytosol] | several | - | xanP [b3654] | -
3-hydroxycinnamic acid transport via proton symport, reversible | 3-hydroxycinnamic acid [extracellular space] + H+ [extracellular space] <=> 3-hydroxycinnamic acid [cytosol] + H+ [cytosol] | several | - | mhpT [b0353] | -
Glycine betaine transport via ABC system | ATP [cytosol] + Glycine betaine [extracellular space] + H2O [cytosol] => ADP [cytosol] + Glycine betaine [cytosol] + H+ [cytosol] + Phosphate [cytosol] | several | - | yehY [b2130] and yehW [b2128] and osmF [b2131] and yehX [b2129] | -
Glycine betaine transport via proton symport, reversible | Glycine betaine [extracellular space] + H+ [extracellular space] <=> Glycine betaine [cytosol] + H+ [cytosol] | several | - | yeaV [b1801] | -
3-(3-hydroxyphenyl)propionate transport via proton symport, reversible | 3-(3-hydroxy-phenyl)propionate [extracellular space] + H+ [extracellular space] <=> 3-(3-hydroxy-phenyl)propionate [cytosol] + H+ [cytosol] | several | - | mhpT [b0353] | -
3-phenylpropionate transport via proton symport, reversible | H+ [extracellular space] + Phenylpropanoate [extracellular space] <=> H+ [cytosol] + Phenylpropanoate [cytosol] | several | - | hcaT [b2536] | -
Uracil transport in via proton symport | H+ [extracellular space] + Uracil [extracellular space] <=> H+ [cytosol] + Uracil [cytosol] | several | - | rutG [b1006] | -
Xanthine transport in via proton symport | H+ [extracellular space] + Xanthine [extracellular space] => H+ [cytosol] + Xanthine [cytosol] | several | - | xanP [b3654] | -
Succinate transport via ABC system | ATP [cytosol] + H2O [cytosol] + Succinate [extracellular space] => ADP [cytosol] + H+ [cytosol] + Phosphate [cytosol] + Succinate [cytosol] | several | - | yiaO [b3579] | -
Tartrate/succinate antiporter | Succinate [cytosol] + L-tartrate [extracellular space] <=> Succinate [extracellular space] + L-tartrate [cytosol] | several | - | ttdT [b3063] | -